Organism: Homo sapiens
Source: PhosphoSitePlus regulatory sites

Modified sites with a known effect (2):
- S511 phosphorylation: ELYRKLGsDVFSQNV | domain Patatin | function: activity, induced; enzymatic activity, induced | process: transcription, induced; signaling pathway regulation | note: Increase PGE2 release and leads to conformational change in the enzyme; ATF6 activation | PMID 23258543; 25492867
- S515 phosphorylation: KLGSDVFsQNVIVGT | domain Patatin | function: activity, induced; enzymatic activity, induced | process: transcription, induced; signaling pathway regulation | note: Increase PGE2 release and leads to conformational change in the enzyme; ATF6 activation | PMID 23258543; 25492867

Protein: PNPLA8 (patatin like domain 8, phospholipase A2)
Protein type: EC 3.1.1.5; Membrane protein, integral; Motility/polarity/chemotaxis; Phospholipase
UniProt: Q9NP80
